Protoporphyrin-IX biosynthesis in Bordetella pertussis (strain Tohama I / ATCC BAA-589 / NCTC 13251)

Class: Porphyrin-containing compound metabolism

Sub-pathway: 5-aminolevulinate from L-glutamyl-tRNA(Glu)
Step 1 of 2: Glutamyl-tRNA reductase, gene hemA (BP0677), UniProt Q7VRY3, EC 1.2.1.70
  (S)-4-amino-5-oxopentanoate + tRNA(Glu) + NADP(+) = L-glutamyl-tRNA(Glu) + NADPH + H(+) [RHEA:12344]
  Function: Catalyzes the NADPH-dependent reduction of glutamyl-tRNA(Glu) to glutamate 1-semialdehyde (GSA).
  Evidence for the pathway: by sequence model
Step 2 of 2: Glutamate-1-semialdehyde 2,1-aminomutase, gene hemL (BP0315), UniProt Q7W050, EC 5.4.3.8
  (S)-4-amino-5-oxopentanoate = 5-aminolevulinate [RHEA:14265]
  Cofactors: pyridoxal 5'-phosphate
  Location: Cytoplasm
  Evidence for the pathway: by sequence model

Sub-pathway: coproporphyrinogen-III from 5-aminolevulinate
Step 2 of 4: Porphobilinogen deaminase, gene hemC (BP2537), UniProt Q7VVU9, EC 2.5.1.61
  4 porphobilinogen + H2O = hydroxymethylbilane + 4 NH4(+) [RHEA:13185]
  Cofactors: dipyrromethane
  Evidence for the pathway: by sequence model
Step 4 of 4: Uroporphyrinogen decarboxylase, gene hemE (BP3291), UniProt Q7VU41, EC 4.1.1.37
  uroporphyrinogen III + 4 H(+) = coproporphyrinogen III + 4 CO2 [RHEA:19865]
  Location: Cytoplasm
  Evidence for the pathway: by sequence model

Sub-pathway: protoporphyrinogen-IX from coproporphyrinogen-III (O2 route)
Step 1 of 1: Oxygen-dependent coproporphyrinogen-III oxidase, gene hemF (BP2310), UniProt Q7VWE7, EC 1.3.3.3
  coproporphyrinogen III + O2 + 2 H(+) = protoporphyrinogen IX + 2 CO2 + 2 H2O [RHEA:18257]
  Cofactors: a divalent metal cation
  Location: Cytoplasm
  Evidence for the pathway: by sequence model
